Schematic representations of the components and signaling pathways induced by pathogens for activating the Arp2/3 complex-mediated actin rearrangements
Molecular Basis of the Intracellular Spreading of Shigella. Toshihiko Suzuki, et al. Infect Immun. 2001 Oct;69(10):5959-5966. PMC98722, F4

Schematic representations of the components and signaling pathways induced by pathogens for activating the Arp2/3 complex-mediated actin rearrangements. Listeria can stimulate the Arp2/3 complex by direct interaction between the bacterial ActA protein and the Arp2/3 complex. Other pathogens, such as Shigella, EPEC, and vaccinia viruses, exploit their own unique protein to modulate the signaling pathway for inducing a common actin driving system with the N-WASP–Arp2/3 complex.
